7,8-dihydroneopterin triphosphate biosynthesis in Shewanella sp. (strain W3-18-1)

Class: Cofactor biosynthesis

Sub-pathway: 7,8-dihydroneopterin triphosphate from GTP
Step 1 of 1: GTP cyclohydrolase 1, gene folE (Sputw3181_0334), UniProt A1REU0, EC 3.5.4.16
  GTP + H2O = 7,8-dihydroneopterin 3'-triphosphate + formate + H(+) [RHEA:17473]
  Evidence for the pathway: by sequence model
